# PdhR regulon

Organism: Shewanella amazonensis SB2B
Source: RegPrecise 3
Regulator type: Transcription factor
Regulation mode: repressor
Size: 21 genes in 9 operons
Method: comparative genomics reconstruction; positions are relative to the first gene's start codon

Regulated operons:
- oadG-oadA-oadB. Site: TATTGGTAAGACCAATT at -169 (score 6.1). Genes: oadG (Sama_1051): Oxaloacetate decarboxylase gamma chain (EC 4.1.1.3); oadA (Sama_1052): Oxaloacetate decarboxylase alpha chain (EC 4.1.1.3); oadB (Sama_1053): Oxaloacetate decarboxylase beta chain (EC 4.1.1.3).
- lldP-dld. Site: AATTGGTCTTACCAAAT at -404 (score 6). Genes: lldP (Sama_2439): L-lactate permease; dld (Sama_2440): Predicted D-lactate dehydrogenase, Fe-S protein, FAD/FMN-containing.
- pflX. Site: AATTGGTATGACCAATT at -180 (score 6.4). Genes: pflX (Sama_1499): pyruvate formate lyase-related hypothetical transporter.
- aceB-aceA. Sites: TGTTGGTAAGACAAATT at -298 (score 5.1); GTTTGGTCTGACCAATT at -205 (score 5.7). Genes: aceB (Sama_2381): Malate synthase (EC 2.3.3.9); aceA (Sama_2380): Isocitrate lyase (EC 4.1.3.1).
- pdhR-aceE-aceF-lpdA. Sites: AATTGGTCTGACCCCAT at -152 (score 4.8); AATTGGTAAGACCAATT at -39 (score 6.4). Genes: pdhR (Sama_0374): Transcriptional repressor for pyruvate dehydrogenase complex, GntR family; aceE (Sama_0375): Pyruvate dehydrogenase E1 component (EC 1.2.4.1); aceF (Sama_0376): Dihydrolipoamide acetyltransferase component of pyruvate dehydrogenase complex (EC 2.3.1.12); lpdA (Sama_0377): Dihydrolipoamide dehydrogenase of pyruvate dehydrogenase complex (EC 1.8.1.4) @ Dihydrolipoamide dehydrogenase (EC 1.8.1.4).
- pflB-pflA. Site: AATTGGTCTTACCAATT at -163 (score 6.4). Genes: pflB (Sama_1498): Pyruvate formate-lyase (EC 2.3.1.54); pflA (Sama_1497): Pyruvate formate-lyase activating enzyme (EC 1.97.1.4).
- gltA. Site: AATTGGTCAGACCTATA at -136 (score 5.6). Genes: gltA (Sama_1422): citrate synthase.
- sdhC-sdhD-sdhA-sdhB. Site: TATAGGTCTGACCAATT at -293 (score 5.6). Genes: sdhC (Sama_1423): succinate dehydrogenase, cytochrome b556 subunit; sdhD (Sama_1424): succinate dehydrogenase, hydrophobic membrane anchor protein; sdhA (Sama_1425): succinate dehydrogenase, flavoprotein subunit; sdhB (Sama_1426): succinate dehydrogenase, iron-sulfur protein.
- ppc-SO0273. Site: AATTGGACTGACCAATT at -114 (score 5.8). Genes: ppc (Sama_0254): Phosphoenolpyruvate carboxylase (EC 4.1.1.31); SO0273 (Sama_0253): protein of unknown function DUF1439.

Biological process: Pyruvate metabolism
Effector: Pyruvate
Regulator family: GntR/Others
Regulator locus tag: Sama_0374
Regulog: PdhR - Shewanellaceae
